Curated chemical-gene interactions, Comparative Toxicogenomics Database
Organism: organism not stated

Interactions in context:
- BCL2L1 protein results in decreased susceptibility to the compound (PMID 11222085)

Effects on cell and tissue processes:
- the compound affects epigenetic regulation of gene expression (PMID 23869203)

Compound: JP8 aviation fuel (MeSH C098607)
